MNXR155656: Diacylglycerol kinase(18:0/16:1(9Z))

Reaction: 1,2-Diacyl-sn-glycerol(18:0/16:1(9Z)) + ATP = 1-octadecanoyl-2-9-hexadecenoyl-sn-glycerol-3-phosphate + ADP
Not balanced or not checked.
Compounds:
- 1,2-Diacyl-sn-glycerol(18:0/16:1(9Z)) (MNXM1091534; biggM:12dgr1801619Z)
- ATP (MNXM3; chebi:30616), C10H12N5O13P3, charge -4, SMILES NC1=NC=NC2=C1N=CN2[C@@H]1O[C@H](COP(=O)([O-])OP(=O)([O-])OP(=O)([O-])[O-])[C@@H](O)[C@H]1O
- 1-octadecanoyl-2-9-hexadecenoyl-sn-glycerol-3-phosphate (MNXM1093546; biggM:pa1801619Z)
- ADP (MNXM40333; chebi:456216), C10H12N5O10P2, charge -3, SMILES NC1=NC=NC2=C1N=CN2[C@@H]1O[C@H](COP(=O)([O-])OP(=O)([O-])[O-])[C@@H](O)[C@H]1O

The same reaction in each source database:
- BiGG DAGK_STC_HDE_c (Diacylglycerol kinase(18:0/16:1(9Z))): ADP C10H12N5O10P2 + H+ + 1-octadecanoyl-2-9-hexadecenoyl-sn-glycerol-3-phosphate = ATP C10H12N5O13P3 + 1,2-Diacyl-sn-glycerol(18:0/16:1(9Z))
